Organism: Gallus gallus

Steps:

(1) TLR7 binds to recognized ligands
Strong up-regulation of IL-1beta but not type 1 interferons was reported in TLR7-expressing chicken HD11 cells and splenocytes upon stimulation with R828 or loxoribine [Phiblin et al 2005]. Moreover, chTLR7 activation was shown to be chloroquine-sensitive, suggesting that TLR7 signaling requires endosomal acidification, as for mammalian TLR7.
2 chicken TLR7 (RCJMB04_19d10) [endosome membrane] + Ligands recognized by chicken TLR7 [endosome lumen] => chicken TLR7 homodimer bound to recognized ligands [endosome membrane]
Where:
  Ligands recognized by chicken TLR7 = any of Imidazoquinoline compounds, ssRNA
  Imidazoquinoline compounds = any of R-848, IMIQ
  R-848 = resiquimod
  IMIQ = imiquimod
  chicken TLR7 homodimer bound to recognized ligands = complex of TLR7 homodimer, Ligands recognized by chicken TLR7
  TLR7 homodimer = complex of 2 chicken TLR7 (RCJMB04_19d10)
References, PMID: 15804288, 19100284
Leads on, in another pathway, to: Activated TLR homo- or heterodimer recruits adaptors TIRAP(or MAL) and MyD88; Activated TLR7 or 21 recruits MyD88

Participating genes (sub-pathways included) (41): CHUK, DUSP14, DUSP16, DUSP3, DUSP4, DUSP5, DUSP8, ENSGALP00000020155, JUN, MAP2K2, MAP2K4, MAP3K7, MAP3K7IP3, MAPK10, MAPK12, MAPK13, MAPK14, MAPK3, MAPK8, MAPK9, MAPKAPK2, MAPKAPK3, MKP1, MKP3, MYD88, NFKB1, NFKBIA, RCJMB04_15c17, RCJMB04_17b10, RCJMB04_18i8, RCJMB04_19d10, RCJMB04_21a21, RCJMB04_25f21, RCJMB04_29d24, RCJMB04_29g15, RCJMB04_8f10, RELA, RPS27A, TRAF6, UBA52, UBB

Pathway: TLR7 cascade
Reactome R-GGA-451498; GO: toll-like receptor 7 signaling pathway (GO:0034154)

Part of: Toll-like receptors (TLR) cascades
Contains the pathways:
- MyD88-dependent cascade initiated on endosome membrane

In mammals, TLR7 and TLR8 belong to TLR9 subfamily and senses RNA in endosomal compartments, initiating the MyD88 signaling cascade.
Although functional assays showed that chicken cells respond to known mammalian TLR7 and TLR9 ligands in vitro and in ovo [Philbin et al 2005, Jenkins KA et al 2009], bioinformatics analysis of the chicken genome have identified a disrupted ortholog of TLR8 and no direct ortholog of TLR9. Only TLR7 gene was found intact[Philbin et al 2005, Temperley ND et al 2008].The chicken TLR7 (chTLR7) amino acid sequence shows 62% identity to its human counterpart. chTLR7 mRNA was detected in immune-related tissues - spleen, caecal tonsil [Iqbal et al 2005, Phiblin et al 2005]. Chicken leukocytes, heterophils, monocytes and the chicken macrophage cell line HD11 have been also shown to express chTLR7 [Philbin et al 2005].
References, PMID: 18241342, 15661337, 15936435, 15804288, 19100284